ZSWIM8 (KIAA0913)
Signalling relations curated in SPIKE. Organism: Homo sapiens.

Interacts with: ATN1 (Y2H) [PMID 16713569, 17145710]; ATXN1 (Y2H) [PMID 16713569, 17145710]